Causal activity model. Organism: Danio rerio.

1. activity of dok2 [mutant phenotype: PMID 29265183]
   is causally upstream of or within primitive erythrocyte differentiation [mutant phenotype: PMID 29265183]

Gene products: dok2

Model: ZDB-PUB-171222-7